Cln8 (MGI:MGI:1349447)
Organism: Mus musculus
Type: Gene Ontology causal activity model

Annotated activities:
- Cln8 acts causally upstream of or within macromolecule catabolic process [mutant phenotype: PMID 15647513]
- Cln8 acts causally upstream of or within lysosome organization (occurs in liver) [mutant phenotype: PMID 8144516, PMID 8160780]
- Cln8 acts causally upstream of or within lysosome organization (occurs in hippocampus; occurs in interneuron) [mutant phenotype: PMID 10087069]
- Cln8 acts causally upstream of or within lysosome organization (occurs in retina; occurs in CNS neuron (sensu Vertebrata)) [mutant phenotype: PMID 8160780]
- Cln8 acts causally upstream of or within lysosome organization (occurs in brain) [mutant phenotype: PMID 8144516]
- Cln8 acts causally upstream of or within lysosome organization (occurs in fibroblast) [mutant phenotype: PMID 7613514]
- Cln8 acts causally upstream of or within lysosome organization (occurs in metanephros) [mutant phenotype: PMID 8144516, PMID 8160780]
- Cln8 acts causally upstream of or within spinal cord motor neuron differentiation (occurs in spinal cord; results in acquisition of features of motor neuron) [mutant phenotype: PMID 2061715]
- Cln8 acts causally upstream of or within associative learning [mutant phenotype: PMID 15885820]
- Cln8 acts causally upstream of or within neurofilament cytoskeleton organization (occurs in spinal cord; occurs in motor neuron) [mutant phenotype: PMID 2061715]
- Cln8 acts causally upstream of or within protein catabolic process (occurs in motor neuron; occurs in spinal cord) [mutant phenotype: PMID 8389815]
- Cln8 acts causally upstream of or within photoreceptor cell maintenance (occurs in retina) [mutant phenotype: PMID 15565184]
- Cln8 acts causally upstream of or within retina development in camera-type eye [mutant phenotype: PMID 21052544]
- Cln8 acts causally upstream of or within social behavior [mutant phenotype: PMID 12020865]
- Cln8 acts causally upstream of or within lysosome organization (occurs in piriform cortex; occurs in CNS neuron (sensu Vertebrata)) [mutant phenotype: PMID 8160780]
- Cln8 acts causally upstream of or within lysosome organization (occurs in cardiac muscle tissue) [mutant phenotype: PMID 8160780]
- Cln8 acts causally upstream of or within adult locomotory behavior [mutant phenotype: PMID 12020865]
- Cln8 acts causally upstream of or within regulation of cell size (occurs in retina) [mutant phenotype: PMID 15565184]
- Cln8 acts causally upstream of or within negative regulation of apoptotic process [mutant phenotype: PMID 15565184]
- Cln8 acts causally upstream of or within obsolete negative regulation of transferase activity [mutant phenotype: PMID 8873145]
- Cln8 acts causally upstream of or within neuromuscular process controlling balance [mutant phenotype: PMID 9918704]
- Cln8 acts causally upstream of or within visual perception [mutant phenotype: PMID 8125718]
- Cln8 acts causally upstream of or within musculoskeletal movement [mutant phenotype: PMID 2061715]
- Cln8 acts causally upstream of or within adult walking behavior [mutant phenotype: PMID 3783318]
- Cln8 acts causally upstream of or within neuromuscular process controlling posture [mutant phenotype: PMID 2061715]
- Cln8 acts causally upstream of or within lysosome organization (occurs in extrinsic ocular muscle) [mutant phenotype: PMID 8160780]
- Cln8 acts causally upstream of or within retina development in camera-type eye (results in development of retina) [mutant phenotype: PMID 15565184]
- Cln8 acts causally upstream of or within phospholipid metabolic process (occurs in liver; occurs in hepatocyte) [mutant phenotype: PMID 9245501]
- Cln8 acts causally upstream of or within lysosome organization (occurs in prethalamus; occurs in CNS neuron (sensu Vertebrata)) [mutant phenotype: PMID 8160780]
- Cln8 acts causally upstream of or within somatic motor neuron differentiation [mutant phenotype: PMID 21052544]
- Cln8 acts causally upstream of or within lysosome organization (occurs in pancreas) [mutant phenotype: PMID 8144516, PMID 8160780]
- Cln8 acts causally upstream of or within protein metabolic process (occurs in spinal cord; occurs in motor neuron) [mutant phenotype: PMID 1658691]
- Cln8 acts causally upstream of or within lysosome organization (occurs in heart) [mutant phenotype: PMID 8144516]
- Cln8 acts causally upstream of or within lysosome organization (occurs in spinal cord; occurs in CNS neuron (sensu Vertebrata)) [mutant phenotype: PMID 8160780]
- Cln8 acts causally upstream of or within mitochondrial membrane organization (occurs in liver) [mutant phenotype: PMID 9059519]
- Cln8 acts causally upstream of or within glutamate reuptake (occurs in spinal cord) [mutant phenotype: PMID 9600674]
- Cln8 acts causally upstream of or within lysosome organization (occurs in hippocampus; occurs in CNS neuron (sensu Vertebrata)) [mutant phenotype: PMID 8160780]